# Galactose-1-phosphate uridylyltransferase (gene GALT, UniProt Q58CX1, BMDBP00959)

Organism: Bos taurus
Type: enzyme
General function: Energy production and conversion

## Reactions
Uridine diphosphategalactose + Glucose 1-phosphate <=> Uridine diphosphate glucose + Galactose 1-phosphate
Uridine diphosphate glucose + Galactose 1-phosphate <=> Uridine diphosphategalactose + Glucose 1-phosphate
Uridine diphosphategalactose + Glucose 1-phosphate => Galactose 1-phosphate + Uridine diphosphate glucose

## Associated metabolites
Uridine diphosphate glucose; Uridine diphosphategalactose; Galactose 1-phosphate; Glucose 1-phosphate; UDP-L-rhamnose

## Pathways
Carbohydrate metabolism; Galactose Metabolism (SMP0087225)